Data on one enzyme class from the literature (BRENDA)

Natural substrates and products:
- demethylphylloquinone + NADPH + H+ -> demethylphylloquinol + NADP+; Synechocystis sp., Arabidopsis thaliana [Fatihi 2015]
- demethylphylloquinone + NADPH + H+ -> demethylphylloquinol + NADP+ (i.e. 2-phythyl-1,4-naphthoquinone; product: i.e. phylloquinone or vitamin K1); Arabidopsis thaliana [Kim 2013]
- demethylphylloquinone + NADPH + H+ -> demethylphylloquinol + NADP+ (i.e. 2-phytyl-1,4-naphthoquinone); Arabidopsis thaliana [Eugeni Piller 2011]

Substrates and products:
- decyl prenylquinone + NADH + H+ -> ?; Arabidopsis thaliana [Eugeni Piller 2011]
- menadione + NADPH + H+ -> menadiol + NADP+; Synechocystis sp., Arabidopsis thaliana [Fatihi 2015]

Cofactors:
- FAD; Synechocystis sp., Arabidopsis thaliana [Fatihi 2015]
- NADPH; Arabidopsis thaliana, Synechocystis sp. [Kim 2013, Fatihi 2015, Eugeni Piller 2011]

Inhibitors (-):
- dicumarol; Arabidopsis thaliana, Synechocystis sp. [Fatihi 2015]

Ki:
- 0.0013 mM for dicumarol (substrate menadione and NADPH); Arabidopsis thaliana [Fatihi 2015]
- 0.0055 mM for dicumarol (substrate menadione and NADPH); Synechocystis sp. [Fatihi 2015]

KM:
- 0.0024 mM for menadione (pH 7.5, 30°C, recombinant enzyme); Synechocystis sp. [Fatihi 2015]
- 0.02 mM for menadione (pH 7.5, 30°C, recombinant enzyme); Arabidopsis thaliana [Fatihi 2015]

kcat:
- 0.44 s-1 for menadione (pH 7.5, 30°C, recombinant enzyme); Arabidopsis thaliana [Fatihi 2015]
- 3.2 s-1 for menadione (pH 7.5, 30°C, recombinant enzyme); Synechocystis sp. [Fatihi 2015]

Function:
- malfunction (enzyme deletion mutants display increased photosensitivity to high light); Synechocystis sp., Arabidopsis thaliana [Fatihi 2015]
- metabolism (the enzyme is required for normal plastochromanol-8 accumulation and is essential for vitamin K1 production); Arabidopsis thaliana [Eugeni Piller 2011]
- metabolism (the enzyme performs the penultimate step in the biosynthesis of vitamin K1); Synechocystis sp., Arabidopsis thaliana [Fatihi 2015]

Localisation:
- chloroplast; Arabidopsis thaliana [Fatihi 2015]
- plastoglobule; Arabidopsis thaliana [Kim 2013]
- plastoglobule (chloroplast lipid droplet); Arabidopsis thaliana [Eugeni Piller 2011]

Source tissue:
- leaf; Arabidopsis thaliana [Eugeni Piller 2011]

Cloning:
- expressed in Escherichia coli BL21 Star (DE3) pLysS cells; Synechocystis sp., Arabidopsis thaliana [Fatihi 2015]
- expressed in Nicotiana benthamiana; Arabidopsis thaliana [Eugeni Piller 2011]

Purification:
- Ni-NTA His-Bind resin column chromatography; Synechocystis sp., Arabidopsis thaliana [Fatihi 2015]

Enzyme: EC 1.6.5.12: demethylphylloquinone reductase.
Synonyms: NAD(P)H dehydrogenase C1, NADPH quinone dehydrogenase, ndbB, NDC1
MetaCyc pathways: phylloquinol biosynthesis
Protein:
- Synechocystis sp. [Fatihi 2015]
- NDC1 (Q8GXR9); Arabidopsis thaliana [Kim 2013, Fatihi 2015, Eugeni Piller 2011]
Names used:
- NAD(P)H dehydrogenase C1; Arabidopsis thaliana [Fatihi 2015, Eugeni Piller 2011]
- NADPH quinone dehydrogenase; Arabidopsis thaliana [Kim 2013]
- ndbB; Synechocystis sp. [Fatihi 2015]
- NDC1; Arabidopsis thaliana [Kim 2013, Fatihi 2015, Eugeni Piller 2011]

References:
[Kim 2013] Kim, H.U.; Kim, E.-H.; Lee, K.-R.; Jung, S.-J.; Roh, K.H.; Kim, J.-B. Plastoglobule in chloroplast and its role in prenylquinone metabolism (2013), J. Plant Biotechnol., 40, 125-134.
[Fatihi 2015] Fatihi, A.; Latimer, S.; Schmollinger, S.; Block, A.; Dussault, P.H.; Vermaas, W.F.; Merchant, S.S.; Basset, G.J. A dedicated type II NADPH dehydrogenase performs the penultimate step in the biosynthesis of vitamin K1 in Synechocystis and Arabidopsis (2015), Plant Cell, 27, 1730-1741.
[Eugeni Piller 2011] Eugeni Piller, L.; Besagni, C.; Ksas, B.; Rumeau, D.; Brehelin, C.; Glauser, G.; Kessler, F.; Havaux, M. Chloroplast lipid droplet type II NAD(P)H quinone oxidoreductase is essential for prenylquinone metabolism and vitamin K1 accumulation (2011), Proc. Natl. Acad. Sci. USA, 108, 14354-14359.